Organism: Bos taurus
Type: enzyme
EC: 3.6.5.-
General function: Involved in GTP binding
Specific function: Guanine nucleotide-binding proteins (G proteins) function as transducers downstream of G protein-coupled receptors (GPCRs) in numerous signaling cascades. The alpha chain contains the guanine nucleotide binding site and alternates between an active, GTP-bound state and an inactive, GDP-bound state. Signaling by an activated GPCR promotes GDP release and GTP binding. The alpha subunit has a low GTPase activity that converts bound GTP to GDP, thereby terminating the signal. Both GDP release and GTP hydrolysis are modulated by numerous regulatory proteins (By similarity). Signaling is mediated via effector proteins, such as adenylate cyclase. Inhibits adenylate cyclase activity, leading to decreased intracellular cAMP levels (By similarity). The inactive GDP-bound form prevents the association of RGS14 with centrosomes and is required for the translocation of RGS14 from the cytoplasm to the plasma membrane. Required for normal cytokinesis during mitosis (By similarity). Required for cortical dynein-dynactin complex recruitment during metaphase (By similarity).

Associated metabolites
Guanine

Protein: Guanine nucleotide-binding protein G(i), alpha-1 subunit (gene GNAI1, UniProt P63097, BMDBP02194)